Pathway figure: Methionine metabolism
Paper: Sensing and Signaling of Methionine Metabolism. Linda Lauinger, et al. Metabolites. 2021 Feb;11(2):83. PMC7912243, F1

Caption: Methionine metabolism. Overview of the methionine cycle and other tightly coupled metabolic pathways. In green the methionine cycle, which quickly converts methionine to S-Adenosylmethionine (SAM) to generate methylation potential for the cell. Enzymes in the methionine cycle: MAT2A (methionine adenosyl transferase), SAM1/2 (SAM synthetase), Methyltransferases (MTs), SAHH (SAH hydrolase), HMT (Homocysteine methyltransferase). SAM is the primary methyl-group donor and is required for epigenetic regulation and other methylation-controlled processes. In red the methionine salvage pathway: SAM is also required for the synthesis of polyamines. Byproducts of this pathway are recycled to regenerate methionine. In blue the transsulfuration pathway: Homocysteine is converted to cysteine, which feeds into the generation of glutathione (GSH) and taurine to maintain the redox balance in the cell. In yellow the sulfate assimilation pathway: Most fungi are able to generate methionine from absorbed sulfate. This process is energy demanding and consumes 2 ATP and 4 NADPH molecules per one molecule of methionine.
